Regulated entity: PXDN
Type: protein
Organism: Homo sapiens
Identifier: Q92626
Protein name: Peroxidasin homolog

Curated causal relations that act on it:
1. NFE2L2 (Nuclear factor erythroid 2-related factor 2) increases the expression of PXDN by transcriptional regulation.
  Evidence (PMID 29953917; Homo sapiens, HeLa cell, HEK-293 cell): PXDN expression in response to H2O2 and the Nrf2-specific inducers, tert-butylhydroquinone (tBHQ) and sulforaphane (SFN), was determined by western blotting and immunofluorescence microscopy, in HeLa and HEK293 cells.We found that Nrf2 binds to and increases luciferase reporter gene expression from the PXDN promoter via a putative Nrf2-binding site. In summary, we show that PXDN is a novel target of the redox sensitive transcription factor Nrf2.
2. SNAI1 (Zinc finger protein SNAI1) represses the expression of PXDN by transcriptional regulation.
  Evidence (PMID 29305973; Homo sapiens, HeLa cell): TGF-β1 induced Snai1 binding to the PXDN promoter (as assessed by chromatin immunoprecipitation-PCR) and significantly repressed luciferase reporter gene expression, as did Snai1 overexpression.